MNXR180798: phospholipid: diacylglycerol acyltransferase (16:0)

Reaction: 1,2-Diacyl-sn-glycerol (1-octadecanoyl,2-(9Z)-octadecenoyl, 18:0/18:1(9Z)) (MNXM145575) + 1-(11Z)-octadecenoyl,2-hexadecanoyl-sn-glycerol 3-phosphate (MNXM145696) = Triacylglycerol (18:0/18:1(9Z)/16:0) (MNXM728784) + 1-octadec-11-enoyl-sn-glycerol 3-phosphate (MNXM732146)
Not balanced or not checked.
Compounds:
- 1,2-Diacyl-sn-glycerol (1-octadecanoyl,2-(9Z)-octadecenoyl, 18:0/18:1(9Z)) (MNXM145575; biggM:12dgr1801819Z)
- 1-(11Z)-octadecenoyl,2-hexadecanoyl-sn-glycerol 3-phosphate (MNXM145696; biggM:pa18111Z160)
- Triacylglycerol (18:0/18:1(9Z)/16:0) (MNXM728784; seedM:cpd30575)
- 1-octadec-11-enoyl-sn-glycerol 3-phosphate (MNXM732146; seedM:cpd15328)

The same reaction in each source database:
- ModelSEED rxn35039 (phospholipid: diacylglycerol acyltransferase (16:0); R_PLDAGAT1801819Z1601): 1,2-Diacyl-sn-glycerol (1-octadecanoyl,2-(9Z)-octadecenoyl, 18:0/18:1(9Z)) + 1-(11Z)-octadecenoyl,2-hexadecanoyl-sn-glycerol 3-phosphate = 1-octadec-11-enoyl-sn-glycerol 3-phosphate + Triacylglycerol (18:0/18:1(9Z)/16:0)
